Caption: Thermal Pyrolytic Pathway of the Mn(II) Complex
Paper: Synthesis of Some Novel Nanosized Chelates of Anchoring Bisazo Dye 5-[5-(4,6-Dioxo-2-thioxo-hexahydro-pyrimidin-5-ylazo)-naphthalen-1-ylazo]-2-mercapto-1H-pyrimidine-4,6-dione and Their Applications as Antioxidant and Antitumor Agents. Fatma I. Abouzayed, et al. ACS Omega. 2021 Oct 26;6(42):27737-27754. PMC8552356, SF3
Pathway figure: Thermal Pyrolytic Pathway of the Mn(II) Complex
